Organism: Escherichia coli K-12 MG1655
Location: Periplasm
General function: Involved in molybdate transmembrane-transporting ATPase activity
Specific function: Involved in the transport of molybdenum into the cell. Binds molybdate with high specificity and affinity

Metabolites
Adenosine triphosphate; ADP; Hydrogen ion; Molybdate; Phosphate; Sulfate; Water

Gene Ontology
Component: cell part; outer membrane-bounded periplasmic space; periplasmic space
Function: anion transmembrane transporter activity; inorganic anion transmembrane transporter activity; ion transmembrane transporter activity; molybdate ion transmembrane transporter activity; molybdate transmembrane-transporting ATPase activity; substrate-specific transmembrane transporter activity; transmembrane transporter activity; transporter activity
Process: anion transport; establishment of localization; inorganic anion transport; ion transport; molybdate ion transport; transport

References
PMID 9278503, PMID 16738553, PMID 9302996, PMID 8905232, PMID 7860583, PMID 8576221, PMID 8564363

Protein: Molybdate-binding periplasmic protein (modA, b0763, UniProt P37329)